RNF135 (ring finger protein 135)
Signalling relations curated in SPIKE. Organism: Homo sapiens.

Downstream: RNF135 activates (+) RIGI by ubiquitination [Oshiumi 2009, PMID 19017631]
Interacts with: RIGI [PMID 19017631]